MNXR205309: reaction in the MetaNetX namespace

Reaction: 5Beta-Cholestan-3Alpha,7Alpha,12Alpha,24(S)-Tetrol (MNXM1560532) + NADP(+) (MNXM5) = 7Alpha,24-Dihydroxy-5Beta-Cholestan-3-One (MNXM1560533) + H(+) (MNXM1) + NADPH (MNXM738702)
Mass and charge balanced.
Compounds:
- 5Beta-Cholestan-3Alpha,7Alpha,12Alpha,24(S)-Tetrol (MNXM1560532; vmhM:M01077), C27H48O4, charge 0, SMILES CC(C)C(O)CCC(C)C1CCC2C3C(O)CC4CC(O)CCC4(C)C3CC(O)C12C
- NADP(+) (MNXM5; chebi:58349), C21H25N7O17P3, charge -3, SMILES NC(=O)C1=CC=C[N+]([C@@H]2O[C@H](COP(=O)([O-])OP(=O)([O-])OC[C@H]3O[C@@H](N4C=NC5=C4N=CN=C5N)[C@H](OP(=O)([O-])[O-])[C@@H]3O)[C@@H](O)[C@H]2O)=C1
- 7Alpha,24-Dihydroxy-5Beta-Cholestan-3-One (MNXM1560533; vmhM:M01081), C27H46O4, charge 0, SMILES CC(C)C(O)CCC(C)C1CCC2C3C(O)CC4CC(=O)CCC4(C)C3CC(O)C12C
- H(+) (MNXM1; mnx:PROTON), H, charge 1, SMILES [H+]
- NADPH (MNXM738702; chebi:57783), C21H26N7O17P3, charge -4, SMILES NC(=O)C1=CN([C@@H]2O[C@H](COP(=O)([O-])OP(=O)([O-])OC[C@H]3O[C@@H](N4C=NC5=C4N=CN=C5N)[C@H](OP(=O)([O-])[O-])[C@@H]3O)[C@@H](O)[C@H]2O)C=CC1

The same reaction in each source database:
- VMH HMR_1742: h + Nicotinamide adenine dinucleotide phosphate - reduced + 7Alpha,24-Dihydroxy-5Beta-Cholestan-3-One => Nicotinamide adenine dinucleotide phosphate + 5Beta-Cholestan-3Alpha,7Alpha,12Alpha,24(S)-Tetrol
